L-methionine biosynthesis via de novo pathway in Staphylococcus aureus (strain MW2)

Class: Amino-acid biosynthesis

Sub-pathway: L-methionine from L-homocysteine (MetE route)
Step 1 of 1: 5-methyltetrahydropteroyltriglutamate--homocysteine methyltransferase, gene metE (MW0332), UniProt Q8NY94, EC 2.1.1.14
  5-methyltetrahydropteroyltri-L-glutamate + L-homocysteine = tetrahydropteroyltri-L-glutamate + L-methionine [RHEA:21196]
  Cofactors: Zn(2+)
  Evidence for the pathway: by sequence model
